Pathway: L-methionine biosynthesis via salvage pathway
Organism: Nitrosococcus oceani (strain ATCC 19707 / BCRC 17464 / JCM 30415 / NCIMB 11848 / C-107)

Class: Amino-acid biosynthesis

Sub-pathway: L-methionine from S-methyl-5-thio-alpha-D-ribose 1-phosphate
Step 1 of 6: Methylthioribose-1-phosphate isomerase, gene mtnA (Noc_2293), UniProt Q3J8U5, EC 5.3.1.23
  5-(methylsulfanyl)-alpha-D-ribose 1-phosphate = 5-(methylsulfanyl)-D-ribulose 1-phosphate [RHEA:19989]
  Function: Catalyzes the interconversion of methylthioribose-1-phosphate (MTR-1-P) into methylthioribulose-1-phosphate (MTRu-1-P).
  Evidence for the pathway: by sequence model
